Metabolic pathway changes of intracellular M. tuberculosis
Integration of Metabolomics and Transcriptomics Reveals a Complex Diet of Mycobacterium tuberculosis during Early Macrophage Infection. Michael Zimmermann, et al. mSystems. 2017 Jul-Aug;2(4):e00057-17. PMC5566787, F5

Metabolic pathway changes of intracellular M. tuberculosis. Detailed representation of the changes in selected subnetworks identified with genome-wide reaction pair analysis. Metabolites are indicated by circles, and genes are indicated by ovals. Red color indicates increase or upregulation (log2 FC ≥ log2 1.5; P value < 0.05), and blue color indicates decrease or downregulation (log2 FC ≤−log2 1.5; P value of <0.05); all data come from at least three biological replicates. Metabolite profiles show the mean fold change values from at least three independent experiments shown for infection (blue and red) and control (gray) experiments with 95% confidence intervals (t test). The dashed lines correspond to |log2 FC| = log2 1.5. (A) Human cholesterol biosynthesis pathway and cholesterol catabolism in M. tuberculosis. (B) Decreasing levels of phenylalanine, tyrosine, and 5-hydroxytryptophan indicate potential uptake of these aromatic amino acids by intracellular M. tuberculosis, whereas their biosynthesis is downregulated. (C) The methylcitrate cycle feeding propanonyl-CoA into central carbon metabolism is transcriptionally activated during infection. (D) Decreasing levels of leucine/isoleucine and valine indicate potential uptake of these branched-chain amino acids by intracellular M. tuberculosis, whereas their biosynthesis is downregulated. The pathway maps are adapted from pathway maps in the KEGG Pathway database (), with permission from the publisher.
